F08A8.2, Protein F08A8.2 (Caenorhabditis elegans)
=================================================

Lipid-related gene in the LIPID MAPS Proteome Database (LMP007819). Gene ID 173163. UniProt O62137.

Synonyms: CELE_F08A8.2
Similarity: Belongs to the acyl-CoA oxidase family.
GO function: acyl-CoA dehydrogenase activity (IEA); acyl-CoA oxidase activity (IEA); flavin adenine dinucleotide binding (IEA)
GO process: fatty acid beta-oxidation (IEA)
GO component: peroxisome (IEA)
Domains: Acyl-CoA dehydrogenase/oxidase C-terminal; Acyl-CoA dehydrogenase/oxidase, N-terminal; Acyl-CoA dehydrogenase/oxidase, N-terminal and middle domain; Acyl-CoA oxidase; Acyl-CoA oxidase, C-terminal; Acyl-CoA oxidase/dehydrogenase, central domain; Acyl-coenzyme A oxidase, N-terminal